Pathway figure: ROS in endoplasmic reticulum (ER) stress-induced cell death
Paper: Redox Control of Inflammation in Macrophages. Bernhard Brüne, et al. Antioxid Redox Signal. 2013 Aug 20;19(6):595-637. PMC3718318, F16
Possible Homo sapiens genes, matched automatically to the figure's text: FAS, CD36, LPA

Caption: ROS in endoplasmic reticulum (ER) stress-induced cell death. ER stress induces an unfolded protein response (UPR), enhancing transcriptional activation of C/EBP-homologous protein (CHOP) and its target ER oxidation 1α (ERO1α). ERO1α activates IP3 receptor 1 (IP3R1) and calcium release, which activates the calcium-/calmodulin-dependent protein kinase IIγ (CAMKIIγ)-JNK cascade and transcriptional upregulation of NOX2. NOX2 is also activated in an acidic compartment by signals derived from activation of pattern recognition receptors such as Toll-like receptor (TLR)2, heterodimerizing with scavenger receptor CD36, and activation of extracellular signal regulated kinase(s). NOX2-derived ROS further activate CAMKIIγ-JNK, to enhance the UPR signal, thus contributing to the mitochondrial membrane permeabilization and induction of apoptosis. The CAMKIIγ-JNK cascade also induces Fas transcription, activating the extrinsic apoptotic pathway.
